# 6-Deoxotyphasterol
KEGG compound C15801

Properties
- Formula: C28H50O3
- Exact mass: 434.376
- Mol weight: 434.6948

Reactions
- 6-Deoxotyphasterol + 2 Oxygen + 2 [Reduced NADPH---hemoprotein reductase] <=> Typhasterol + 3 H2O + 2 [Oxidized NADPH---hemoprotein reductase] (R07458, EC 1.14.14.179)
- 3-Dehydro-6-deoxoteasterone <=> 6-Deoxotyphasterol (R07473)
- 6-Deoxotyphasterol + NADPH + H+ + Oxygen <=> 6-Deoxocastasterone + NADP+ + H2O (R07474, EC 1.14.-.-)
- 3-epi-6-Deoxocathasterone + [Reduced NADPH---hemoprotein reductase] + Oxygen <=> 6-Deoxotyphasterol + [Oxidized NADPH---hemoprotein reductase] + H2O (R07792, EC 1.14.14.147)
- 6-Deoxotyphasterol + 3 Oxygen + 3 [Reduced NADPH---hemoprotein reductase] <=> 7-Oxatyphasterol + 4 H2O + 3 [Oxidized NADPH---hemoprotein reductase] (R10683, EC 1.14.-.-)

Pathways
- Brassinosteroid biosynthesis (map00905)
- Metabolic pathways (map01100)
- Biosynthesis of secondary metabolites (map01110)

Modules
- Castasterone biosynthesis, campesterol => castasterone (M00371)

Classification
- Lipids > ST  Sterol lipids > ST01 Sterols > ST0103 Ergosterols and C24-methyl derivatives

Cross-references
- PubChem: 47205126
- ChEBI: 20717
- LIPIDMAPS: LMST01030126
- NIKKAJI: J641.851A
